Pathway figure: Pathways of action of ESPs intervention to alleviate UC in mice
Paper: Excretory/secretory products from Hymenolepis nana adult worms alleviate ulcerative colitis in mice via tuft/IL-13 signaling pathway. Rong Mou, et al. Parasit Vectors. 2025;18(NA). PMC12180163, F13
Text mining of the figure suggests these Homo sapiens genes: IL25, IL33, EGF, WNT3, TNF, MUC2

Caption: Pathways of action of ESPs intervention to alleviate UC in mice. DSS causes damage to the intestinal epithelium and affects the proliferation and differentiation of ISC in mice, and ESPs intervention promotes regeneration of ISC and intestinal epithelial cells via tuft/IL-13 signaling pathway and attenuates UC in mice
